BioModels BIOMD0000000128: Bertram2006_Endothelin

Organism: Rattus
Publication: PMID 16434725
Annotated as: GO:0007188, GO:0004962, GO:0001664

The model is according to the paper Endothelin Action on Pituitary Lactotrophs: One Receptor, Many GTP-Binding Proteins Figure 1 has been simulated by MathSBML. The figure for the [Ca2+]i and [Ca2+]ER have been normalized in the paper.Original model comes from http://www.math.fsu.edu/~bertram/software/pituitary
The units for parameters and species are varied from one to another, so I omit the unit definition here . Conductances in pS; currents in fA; Ca concentrations in uM; time in ms

Compartments: cell (size 1) GO:0005623

Species
- cytosolic calcium concentration: symbol c; initial 0.3; CHEBI:29108; KEGG C00076
- ER calcium concentration: symbol cer; initial 260; CHEBI:29108; KEGG C00076
- cAMP: initial 1; CHEBI:17489; KEGG C00575

Reactions
1. reaction_0000001: (nothing) => cytosolic calcium concentration
   rate = cell * f * (jertot + jmemtot)
   GO:0051480
2. reaction_0000002: (nothing) => ER calcium concentration
   rate = (-fer) * sigmav * jertot * cell
   GO:0032469
3. reaction_000003: (nothing) => cAMP
   rate = cell * ETswitch * (cAMPlow - cAMP) / taudir
   GO:0004016, GO:0030817

Rules and equations
- minf = 1 / (1 + exp((vm - V) / sm))
- ninf = 1 / (1 + exp((vn - V) / sn))
- hinf = 1 / (1 + exp((vh - V) / sh))
- ica = gca * minf * (V - vca)
- igirk = girk * h * (V - vk)
- ik = gk * n * (V - vk)
- ainf = 1 / (1 + dact / c)
- hinfer = 1 / (1 + c / dinh)
- jerp = kserca * c
- binf = IP3 / (IP3 + dip3)
- o = ainf^3 * binf^3 * hinfer^3
- jmemtot = -(alpha * ica + kc * c)
- jerleak = perl * (cer - c)
- jerip3 = o * (cer - c)
- jertot = jerleak + jerip3 - jerp
- perl_inf = inh * cAMP * c^4 / (ki^4 + c^4)
- d(h)/dt = (hinf - h) / tauh
- d(inh)/dt = ETswitch * (0.2 - inh) / taudir
- d(V)/dt = (-ica - ik - igirk) / cm
- d(n)/dt = lambda * (ninf - n) / taun

Parameters
vh = -20; sh = 70; tauh = 20; kserca = 0.4; sigmav = 10; kc = 0.15; vn = -16; vk = -75; taun = 20; gk = 3500; sn = 5; vca = 25
gca = 2000; vm = -20; sm = 12; lambda = 1.25; cm = 5300; f = 0.01; fer = 0.01; alpha = 4.5e-06; perl = 0.0005; dact = 0.35; dip3 = 0.5; dinh = 0.4
girk = 1000; IP3 = 0; ki = 0.5; taudir = 20000; cAMPlow = 0.2; ETswitch = 0; h = 0; inh (variable for direct inhibition of secretion) = 1; V (voltage) = -60; n (delayed rectifier activation) = 0

Events
- ET-1 switch: when time > 60000, set IP3 = 0.3, girk = 3000, ETswitch = 1